# Murein hydrolase activator EnvC (envC, b3613, UniProt P37690)

Organism: Escherichia coli K-12 MG1655
General function: response to drug
Specific function: Activator of the cell wall hydrolases AmiA and AmiB. Required for septal murein cleavage and daughter cell separation during cell division. In vitro, exhibits weak endoproteolytic activity on beta-casein.

## Gene Ontology
Function: autolysis; cell cycle; cell division site; cell separation after cytokinesis; hydrolase activity; metabolic process; outer membrane-bounded periplasmic space; peptidoglycan-based cell wall biogenesis; periplasmic space; positive regulation of hydrolase activity; response to drug